Somatroph axis (GH) and its relationship to dietary restriction and aging
Organism: Homo sapiens. WikiPathways WP4186.
Classified as: aging pathway; growth factor signaling pathway

The somatotrophic axis in mammals comprises the growth hormone (GH), which is produced by the anterior pituitary, and its secondary mediator, insulin-like growth factor 1 (IGF-1). The intracellular signaling pathway of IGF-1 is the same as that elicited by insulin, which informs cells of the presence of glucose. For this reason, IGF-1 and insulin signaling are known as the insulin and IGF-1 signaling (IIS) pathway. Remarkably, the IIS pathway is the most conserved aging-controlling pathway in evolution, and among its multiple targets are the FOXO family of transcription factors and the mTOR complexes, which are also involved in aging and conserved through evolution. Genetic polymorphisms or mutations that reduce the functions of GH, IGF-1 receptor, insulin receptor, or downstream intracellular effectors such as AKT, mTOR, and FOXO have been linked to longevity. Molecules that favor aging are shown in orange, and molecules with anti-aging properties are shown in light green.

Proteins on this pathway have targeted assays available via the [https://assays.cancer.gov/available_assays?wp_id=WP4186 CPTAC Assay Portal].

How the pathway is wired (the order is not curated; it follows the arrows of the diagram):
1. GH stimulates IGF-1 (IGF1R) (promoted by [IGF and insulin signaling])
2. IGF-1 (IGF1R) stimulates PI3K
3. PI3K stimulates AKT (AKT1)
4. AKT (AKT1) inhibits FOXO (FOXO1)
5. AKT (AKT1) stimulates MTOR
6. FOXO (FOXO1) inhibits Aging
7. MTOR stimulates Aging
8. Dietary Restriction inhibits IGF-1 (IGF1R)
9. Dietary Restriction stimulates SIRT1
10. Dietary Restriction stimulates AMPK
11. Dietary Restriction inhibits MTOR
12. SIRT1 stimulates AMPK
13. SIRT1 stimulates PGC-1 alpha (pcg1)
14. AMPK stimulates SIRT1
15. AMPK inhibits MTOR
16. PGC-1 alpha (pcg1) inhibits Aging
17. PTEN inhibits PI3K

Members (8): FOXO1, IGF1R, PTEN, SIRT1, PI3K, MTOR, pcg1, AKT1

Compounds: GH (CHEBI:37845)

Linked pathways: IGF and insulin signaling
References:
- Lopez C et al. (2013) The hallmarks of aging. Cell. PMID 23746838